Mani-EIIBC-phosphate (cpd16201) in ModelSEED biochemistry

Formed in:
- Mani-EIIA-phosphate + Mani-EIIBC <=> Mani-EIIA + Mani-EIIBC-phosphate (rxn11146)
Consumed in:
- D-Mannitol [inside] + Mani-EIIBC-phosphate [outside] <=> D-glucitol 6-phosphate [outside] + Mani-EIIBC [outside] (rxn11147)